Protein: STAT5B (signal transducer and activator of transcription 5B)
Species: Homo sapiens
Database: PhosphoSitePlus regulatory sites
Protein type: DNA-binding; Oncoprotein; Transcription factor
UniProt: P51692

Modified sites with a known effect (10):
- S193 phosphorylation: FGPLAQLsPQERLSR | domain STAT_alpha | function: molecular association, regulation | process: transcription, induced | other binding: DNA (induced) | PMID 22442148
- K681 acetylation: PKDEVYSkYYTPVPC | function: phosphorylation | process: transcription, induced | note: increases pSTAT5B at Y699 | PMID 23980167
- K694 acetylation: PCESATAkAVDGYVK | function: phosphorylation | process: transcription, induced | note: increases pSTAT5B at Y699 | PMID 23980167
- Y699 phosphorylation: TAKAVDGyVKPQIKQ | function: activity, induced; molecular association, regulation; phosphorylation | process: cell cycle regulation; transcription, induced; transcription, altered | protein binding: Bcr (induced); Hck (induced) | other binding: DNA (induced) | note: increases pSTAT5B at Y699 | PMID 11751923; 12411494; 16772534; 16862179; 17822672; 17997837; 18430728; 18550772; 23980167
- K701 acetylation: KAVDGYVkPQIKQVV | function: phosphorylation | process: transcription, induced | note: increases pSTAT5B at Y699 | PMID 23980167
- K705 acetylation: GYVKPQIkQVVPEFV | function: phosphorylation | process: transcription, induced | note: increases pSTAT5B at Y699 | PMID 23980167
- Y725 phosphorylation: AGGGSATyMDQAPSP | process: transcription, induced | PMID 16772534
- S731 phosphorylation: TYMDQAPsPAVCPQA | function: activity, induced; enzymatic activity, induced | process: transcription, altered | note: increases the basal transcriptional activity of the Y740/743 mutant comparing with the wt STAT5B | PMID 17822672; 25006129
- Y740 phosphorylation: AVCPQAHyNMYPQNP | function: activity, inhibited | process: transcription, altered; transcription, inhibited | note: transcriptional activation of STAT5B Y740/743 mutant requires phosphorylation of S731 and Y699 | PMID 16772534; 17822672
- Y743 phosphorylation: PQAHYNMyPQNPDSV | function: activity, inhibited | process: transcription, altered; transcription, inhibited | note: transcriptional activation of STAT5B Y740/743 mutant requires phosphorylation of S731 and Y699 | PMID 16772534; 17822672
